Curated chemical-gene interactions, Comparative Toxicogenomics Database
Organism: Bos taurus

The compound results in decreased activity of protein:
- UGT1A6, UGT2B7 (PMID 16009655)

The compound binds to protein:
- ALB (PMID 19788065)

Interactions in context:
- Bilirubin inhibits the reaction [the compound binds to ALB protein] (PMID 19788065)

Compound: Erythrosine (MeSH D004923)
